Regulon: IscR regulon
Species: Reinekea sp. MED297
Database: RegPrecise 3
Biological process: Iron-sulfur cluster biogenesis
Effector: Iron-sulfur cluster redox state
Regulator family: Rrf2
Regulator locus tag: MED297_14930
Regulog: IscR - Oceanospirillales/Alteromonadales
Regulator type: Transcription factor
Regulation mode: activator (repressor)
Size: 12 genes in 4 operons
Method: comparative genomics reconstruction; positions are relative to the first gene's start codon

Regulated operons:
- ydhD. Site: ATATCTGAGCGATTTGGTAGGTTAT at -25 (score 5.4). Genes: ydhD (MED297_14062): Probable monothiol glutaredoxin ydhD.
- erpA. Site: ATAGTTGACTGTTTTGCTCAGGTAT at -63 (score 6.3). Genes: erpA (MED297_10476): ErpA, essential respiratory protein A / probable iron binding protein from the HesB_IscA_SufA family.
- nfuA. Site: AAAGCTGACTAAATTACTCAGGTAT at -86 (score 6.2). Genes: nfuA (MED297_01820): NfuA Fe-S protein maturation.
- iscR-iscS-sufB-sufC-sufD-sufS-sufA-sufT-sufE. Site: ATAGTTGACTGTTTTGCTCAGGTAT at -107 (score 6.3). Genes: iscR (MED297_14930): Iron-sulfur cluster regulator IscR; iscS (MED297_14935): Cysteine desulfurase (EC 2.8.1.7), IscS subfamily; sufB (MED297_14940): Iron-sulfur cluster assembly protein SufB; sufC (MED297_14945): Iron-sulfur cluster assembly ATPase protein SufC; sufD (MED297_14950): Iron-sulfur cluster assembly protein SufD; sufS (MED297_14955): Cysteine desulfurase (EC 2.8.1.7), SufS subfamily; sufA (MED297_14960): Iron binding protein SufA for iron-sulfur cluster assembly; sufT (MED297_14965): Iron sulfur cluster assembly protein SufT; sufE (MED297_14970): Sulfur acceptor protein SufE for iron-sulfur cluster assembly.
